Reaction: H2O + cis-2-Chloro-4-carboxymethylenebut-2-en-1,4-olide <-> 2-Chloromaleylacetate (SABIO-RK)
Pathways: Chlorocyclohexane and chlorobenzene degradation; Metabolic pathways; Microbial metabolism in diverse environments
KEGG Reaction: R05511